Reaction: UDP-alpha-D-galactose:sphingosine 1-beta-galactosyltransferase
KEGG reaction R01928

Equation
UDP-alpha-D-galactose + Sphingosine <=> UDP + Psychosine

Compounds
* UDP (C00015, C9H14N2O12P2)
* UDP-alpha-D-galactose (C00052, C15H24N2O17P2)
* Sphingosine (C00319, C18H37NO2)
* Psychosine (C01747, C24H47NO7)

Substrate-product pairs
* UDP / UDP-alpha-D-galactose (RC00005)
* Sphingosine / Psychosine (RC00059)

Pathways
* Sphingolipid metabolism (map00600)
* Metabolic pathways (map01100)

Enzymes
* sphingosine beta-galactosyltransferase (EC 2.4.1.23)
* N-acylsphingosine galactosyltransferase (EC 2.4.1.47)

Orthologs
* ceramide galactosyltransferase (CGT, UGT8, K04628): human UGT8

Cross-references
* RHEA: 19488

References
* Sands SA and LeVine SM. Substrate reduction therapy for Krabbe's disease. J Neurosci Res 94:1261-72 (2016) PMID:27638608
* Mitsuo K et al. Biosynthesis of galactosylsphingosine (psychosine) in the twitcher mouse. Neurochem Res 14:899-903 (1989) PMID:2512514
* CLELAND WW and KENNEDY EP. The enzymatic synthesis of psychosine. J Biol Chem 235:45-51 (1960) PMID:13810623
